Psmd3 (MGI:MGI:98858)
Organism: Mus musculus
Type: Gene Ontology causal activity model

Annotated activities:
- Psmd3 has protein binding; input Rabl2; occurs in testis [physical interaction: PMID 23055941]
Other statements:
- Psmd3 (part of proteasome regulatory particle) [direct assay: PMID 20498273]